References for The Staphylococcus phage P68 Putative Holin (P68 Hol) Family (TC 1.E.38)
============================================================

Catalao MJ., Gil F., Moniz-Pereira J., Sao-Jose C. and Pimentel M. (2013). Diversity in bacterial lysis systems: bacteriophages show the way. FEMS Microbiol Rev. 37(4):554-71.